EC 3.3.2.10: soluble epoxide hydrolase (BRENDA) (part 26 of 26)

Names used (continued):
- SEH; further papers [Shen 2009b, Shen 2009c, Taylor 2009, Eldrup 2010, Mavrommatis 2010, Bianco 2009, Keserue 2010, Qiu 2011, Wang 2010, Revermann 2010b, Marino 2009, Oguro 2009b, Tsai 2010, Iliff 2009, Barbosa-Sicard 2009, Chaudhary 2010, Zhang 2009b, Shen 2009d, Falck 2009, Eldrup 2009, Li 2009, Deng 2010, Xie 2010, Liu 2009b, Imig 2009]
- SEH; further papers [Marowsky 2009, Nishi 2010, Koeners 2011, Sun 2014, Wang 2013, Gupta 2012, Lonsdale 2012, Purba 2014, Thalji 2013, Pecic 2013, Burmistrov 2014, Shihadih 2015, Kim 2014, Amano 2014, Hung 2015, Harris 2013, Nelson 2013, Chen 2014, Woo 2012a, Morisseau 2014, la Buscato 2012, Lee 2014, Lee 2012, Zhang 2013, Froemel 2012]
- SEH; further papers [Lee 2017, Liu 2015, Burmistrov 2018, Amano 2015, Takai 2015, Gurung 2018, Kim 2018, Liu 2019, Woo 2012b, Yamanashi 2018, Bloecher 2016, Meirer 2016, Mangels 2016, Butov 2017a, Butov 2017b]
- SEH (sEH is a bifunctional enzyme with two catalytic domains: a C-terminal epoxide hydrolase domain and an N-terminal phosphatase domain); Mus musculus, Homo sapiens [EnayetAllah 2008]
- SEH (the enzyme plays an important role in the regulation of blood pressure and inflammation); Homo sapiens [Shi 2008]
- SEH bifunctional enzyme, shows also phosphatase activity; Homo sapiens [Cronin 2008]
- soluble epoxide hydrolase; Homo sapiens [Enayetallah 2006b, Enayetallah 2006c]
- soluble-type epoxide hydrolase; Glycine max [Arahira 2000]
- SPEH1 (epoxide hydrolase); Strongylocentrotus purpuratus [Harris 2008]
- SPEH2 (epoxide hydrolase); Strongylocentrotus purpuratus [Harris 2008]
- TESO hydrolase; Homo sapiens [Wang 1982]
- TSO hydrolase; Mus musculus [Chang 1991]

References:
[Wang 1982] Wang, P.; Meijer, J.; Guengerich, F.P. Purification of human liver cytosolic epoxide hydrolase and comparison to the microsomal enzyme (1982), Biochemistry, 21, 5769-5776.
[Chang 1991] Chang, C.; Gill, S.S. Purification and characterization of an epoxide hydrolase from the peroxisomal fraction of mouse liver (1991), Arch. Biochem. Biophys., 285, 276-284.
[Arahira 2000] Arahira, M.; Nong, V.H.; Udaka, K.; Fukazawa, C. Purification, molecular cloning and ethylene-inducible expression of a soluble-type epoxide hydrolase from soybean (Glycine max [L.] Merr.) (2000), Eur. J. Biochem., 267, 2649-2657.
[Enayetallah 2006b] Enayetallah, A.E.; French, R.A.; Barber, M.; Grant, D.F. Cell-specific subcellular localization of soluble epoxide hydrolase in human tissues (2006), J. Histochem. Cytochem., 54, 329-335.
[Enayetallah 2006c] Enayetallah, A.E.; French, R.A.; Grant, D.F. Distribution of soluble epoxide hydrolase, cytochrome P450 2C8, 2C9, and 2J2 in human malignant neoplasms (2006), J. Mol. Histol., 37, 133-141.
[Harris 2008] Harris, T.R.; Aronov, P.A.; Hammock, B.D. Soluble epoxide hydrolase homologs in Strongylocentrotus purpuratus suggest a gene duplication event and subsequent divergence (2008), DNA Cell Biol., 27, 467-477.
[EnayetAllah 2008] EnayetAllah, A.E.; Luria, A.; Luo, B.; Tsai, H.J.; Sura, P.; Hammock, B.D.; Grant, D.F. Opposite regulation of cholesterol levels by the phosphatase and hydrolase domains of soluble epoxide hydrolase (2008), J. Biol. Chem., 283, 36592-36598.
[Cronin 2008] Cronin, A.; Homburg, S.; Duerk, H.; Richter, I.; Adamska, M.; Frere, F.; Arand, M. Insights into the catalytic mechanism of human sEH phosphatase by site-directed mutagenesis and LC-MS/MS analysis (2008), J. Mol. Biol., 383, 627-640.
[Shi 2008] Shi, D.H.; Xu, C.; Guo, B.X.; Wang, X.T.; Chen, Y.X.; Tan, R.X. Inhibition of soluble epoxide hydrolase by extracts derived from inflammation-treating Chinese medicinal herbs (2008), Phytother. Res., 22, 1264-1268.
[Shen 2009b] Shen, H.C.; Ding, F.X.; Deng, Q.; Xu, S.; Chen, H.S.; Tong, X.; Tong, V.; Zhang, X.; Chen, Y.; Zhou, G.; Pai, L.Y.; Alonso-Galicia, M.; Zhang, B.; Roy, S.; Tata, J.R.; Berger, J.P.; Colletti, S.L. Discovery of 3,3-disubstituted piperidine-derived trisubstituted ureas as highly potent soluble epoxide hydrolase inhibitors (2009), Bioorg. Med. Chem. Lett., 19, 5314-5320.
[Shen 2009c] Shen, H.C.; Ding, F.X.; Deng, Q.; Xu, S.; Tong, X.; Zhang, X.; Chen, Y.; Zhou, G.; Pai, L.Y.; Alonso-Galicia, M.; Roy, S.; Zhang, B.; Tata, J.R.; Berger, J.P.; Colletti, S.L. A strategy of employing aminoheterocycles as amide mimics to identify novel, potent and bioavailable soluble epoxide hydrolase inhibitors (2009), Bioorg. Med. Chem. Lett., 19, 5716-5721.
[Taylor 2009] Taylor, S.J.; Soleymanzadeh, F.; Eldrup, A.B.; Farrow, N.A.; Muegge, I.; Kukulka, A.; Kabcenell, A.K.; De Lombaert, S. Design and synthesis of substituted nicotinamides as inhibitors of soluble epoxide hydrolase (2009), Bioorg. Med. Chem. Lett., 19, 5864-5868.
[Eldrup 2010] Eldrup, A.B.; Soleymanzadeh, F.; Farrow, N.A.; Kukulka, A.; De Lombaert, S. Optimization of piperidyl-ureas as inhibitors of soluble epoxide hydrolase (2010), Bioorg. Med. Chem. Lett., 20, 571-575.
[Mavrommatis 2010] Mavrommatis, Y.; Ross, K.; Rucklidge, G.; Reid, M.; Duncan, G.; Gordon, M.J.; Thies, F.; Sneddon, A.; de Roos, B. Intervention with fish oil, but not with docosahexaenoic acid, results in lower levels of hepatic soluble epoxide hydrolase with time in apoE knockout mice (2010), Br. J. Nutr., 103, 16-24.
[Bianco 2009] Bianco, R.A.; Agassandian, K.; Cassell, M.D.; Spector, A.A.; Sigmund, C.D. Characterization of transgenic mice with neuron-specific expression of soluble epoxide hydrolase (2009), Brain Res., 1291, 60-72.
[Keserue 2010] Keserue, B.; Barbosa-Sicard, E.; Schermuly, R.T.; Tanaka, H.; Hammock, B.D.; Weissmann, N.; Fisslthaler, B.; Fleming, I. Hypoxia-induced pulmonary hypertension: comparison of soluble epoxide hydrolase deletion vs. inhibition (2010), Cardiovasc. Res., 85, 232-240.
[Qiu 2011] Qiu, H.; Li, N.; Liu, J.Y.; Harris, T.R.; Hammock, B.D.; Chiamvimonvat, N. Soluble epoxide hydrolase inhibitors and heart failure (2011), Cardiovasc. Ther., 29, 99-111.
[Wang 2010] Wang, Y.X.; Ulu, A.; Zhang, L.N.; Hammock, B. Soluble epoxide hydrolase in atherosclerosis (2010), Curr. Atheroscler. Rep., 12, 174-183.
[Revermann 2010b] Revermann, M. Pharmacological inhibition of the soluble epoxide hydrolase-from mouse to man (2010), Curr. Opin. Pharmacol., 10, 173-178.
[Marino 2009] Marino, J.P. Soluble epoxide hydrolase, a target with multiple opportunities for cardiovascular drug discovery (2009), Curr. Top. Med. Chem., 9, 452-463.
[Oguro 2009b] Oguro, A.; Fujita, N.; Imaoka, S. Regulation of soluble epoxide hydrolase (sEH) in mice with diabetes: high glucose suppresses sEH expression (2009), Drug Metab. Pharmacokinet., 24, 438-445.
[Tsai 2010] Tsai, H.J.; Hwang, S.H.; Morisseau, C.; Yang, J.; Jones, P.D.; Kasagami, T.; Kim, I.H.; Hammock, B.D. Pharmacokinetic screening of soluble epoxide hydrolase inhibitors in dogs (2010), Eur. J. Pharm. Sci., 40, 222-238.
[Iliff 2009] Iliff, J.J.; Alkayed, N.J. Soluble epoxide hydrolase inhibition: targeting multiple mechanisms of ischemic brain injury with a single agent (2009), Future Neurol., 4, 179-199.
[Barbosa-Sicard 2009] Barbosa-Sicard, E.; Froemel, T.; Keserue, B.; Brandes, R.P.; Morisseau, C.; Hammock, B.D.; Braun, T.; Krueger, M.; Fleming, I. Inhibition of the soluble epoxide hydrolase by tyrosine nitration (2009), J. Biol. Chem., 284, 28156-28163.
[Chaudhary 2010] Chaudhary, K.R.; Abukhashim, M.; Hwang, S.H.; Hammock, B.D.; Seubert, J.M. Inhibition of soluble epoxide hydrolase by trans-4-[4-(3-adamantan-1-yl-ureido)-cyclohexyloxy]-benzoic acid is protective against ischemia-reperfusion injury (2010), J. Cardiovasc. Pharmacol., 55, 67-73.
[Zhang 2009b] Zhang, W.; Iliff, J.J.; Campbell, C.J.; Wang, R.K.; Hurn, P.D.; Alkayed, N.J. Role of soluble epoxide hydrolase in the sex-specific vascular response to cerebral ischemia (2009), J. Cereb. Blood Flow Metab., 29, 1475-1481.
[Shen 2009d] Shen, H.; Ding, F.; Wang, S.; Deng, Q.; Zhang, X.; Chen, Y.; Zhou, G.; Xu, S.; Chen, H.; Tong, X.; Tong, V.; Mitra, K.; Kumar, S.; Tsai, C.; Stevenson, A.; Pai, L.; Alonso-Galicia, M.; Chen, X.; Soisson, S.; Roy, S.; Zhang, B.; Tata, J.; Berger, J.; Colle Discovery of a highly potent, selective, and bioavailable soluble epoxide hydrolase inhibitor with excellent ex vivo target engagement (2009), J. Med. Chem., 52, 5009-5012.
[Falck 2009] Falck, J.; Kodela, R.; Manne, R.; Atcha, K.; Puli, N.; Dubasi, N.; Manthati, V.; Capdevila, J.; Yi, X.; Goldman, D.; Morisseau, C.; Hammock, B.; Campbell, W. 14,15-Epoxyeicosa-5,8,11-trienoic acid (14,15-EET) surrogates containing epoxide bioisosteres: Influence upon vascular relaxation and soluble epoxide hydrolase inhibition (2009), J. Med. Chem., 52, 5069-5075.
[Eldrup 2009] Eldrup, A.B.; Soleymanzadeh, F.; Taylor, S.J.; Muegge, I.; Farrow, N.A.; Joseph, D.; McKellop, K.; Man, C.C.; Kukulka, A.; De Lombaert, S. Structure-based optimization of arylamides as inhibitors of soluble epoxide hydrolase (2009), J. Med. Chem., 52, 5880-5895.
[Li 2009] Li, N.; Liu, J.Y.; Timofeyev, V.; Qiu, H.; Hwang, S.H.; Tuteja, D.; Lu, L.; Yang, J.; Mochida, H.; Low, R.; Hammock, B.D.; Chiamvimonvat, N. Beneficial effects of soluble epoxide hydrolase inhibitors in myocardial infarction model: Insight gained using metabolomic approaches (2009), J. Mol. Cell. Cardiol., 47, 835-845.
[Deng 2010] Deng, Y.; Theken, K.N.; Lee, C.R. Cytochrome P450 epoxygenases, soluble epoxide hydrolase, and the regulation of cardiovascular inflammation (2010), J. Mol. Cell. Cardiol., 48, 331-341.
[Xie 2010] Xie, W.; Tang, X.; Lu, Q.; Ames, R.S.; Ratcliffe, S.J.; Li, H. Development of a high throughput cell-based assay for soluble epoxide hydrolase using BacMam technology (2010), Mol. Biotechnol., 45, 207-217.
[Liu 2009b] Liu, J.Y.; Park, S.H.; Morisseau, C.; Hwang, S.H.; Hammock, B.D.; Weiss, R.H. Sorafenib has soluble epoxide hydrolase inhibitory activity, which contributes to its effect profile in vivo (2009), Mol. Cancer Ther., 8, 2193-2203.
[Imig 2009] Imig, J.D.; Hammock, B.D. Soluble epoxide hydrolase as a therapeutic target for cardiovascular diseases (2009), Nat. Rev. Drug Discov., 8, 794-805.
[Marowsky 2009] Marowsky, A.; Burgener, J.; Falck, J.R.; Fritschy, J.M.; Arand, M. Distribution of soluble and microsomal epoxide hydrolase in the mouse brain and its contribution to cerebral epoxyeicosatrienoic acid metabolism (2009), Neuroscience, 163, 646-661.
[Nishi 2010] Nishi, K.; Kim, I.H.; Ma, S.J. Expression of the human soluble epoxide hydrolase in Escherichia coli by auto-induction for the study of high-throughput inhibition assays (2010), Protein Expr. Purif., 69, 34-38.
[Koeners 2011] Koeners, M.; Wesseling, S.; Ulu, A.; Sepúlveda, R.; Morisseau, C.; Braam, B.; Hammock, B.; Joles, J. Soluble epoxide hydrolase in the generation and maintenance of high blood pressure in spontaneously hypertensive rats (2011), Am. J. Physiol. Endocrinol. Metab., 300, 691-698.
[Sun 2014] Sun, D.; Cuevas, A.J.; Gotlinger, K.; Hwang, S.H.; Hammock, B.D.; Schwartzman, M.L.; Huang, A. Soluble epoxide hydrolase-dependent regulation of myogenic response and blood pressure (2014), Am. J. Physiol. Heart Circ. Physiol., 306, H1146-H1153.
[Wang 2013] Wang, Q.; Pang, W.; Cui, Z.; Shi, J.; Liu, Y.; Liu, B.; Zhou, Y.; Guan, Y.; Hammock, B.D.; Wang, Y.; Zhu, Y. Upregulation of soluble epoxide hydrolase in proximal tubular cells mediated proteinuria-induced renal damage (2013), Am. J. Physiol. Renal Physiol., 304, F168-F176.
[Gupta 2012] Gupta, N.C.; Davis, C.M.; Nelson, J.W.; Young, J.M.; Alkayed, N.J. Soluble epoxide hydrolase: sex differences and role in endothelial cell survival (2012), Arterioscler. Thromb. Vasc. Biol., 32, 1936-1942.
[Lonsdale 2012] Lonsdale, R.; Hoyle, S.; Grey, D.T.; Ridder, L.; Mulholland, A.J. Determinants of reactivity and selectivity in soluble epoxide hydrolase from quantum mechanics/molecular mechanics modeling (2012), Biochemistry, 51, 1774-1786.
[Purba 2014] Purba, E.R.; Oguro, A.; Imaoka, S. Isolation and characterization of Xenopus soluble epoxide hydrolase (2014), Biochim. Biophys. Acta, 1841, 954-962.
[Thalji 2013] Thalji, R.K.; McAtee, J.J.; Belyanskaya, S.; Brandt, M.; Brown, G.D.; Costell, M.H.; Ding, Y.; Dodson, J.W.; Eisennagel, S.H.; Fries, R.E.; Gross, J.W.; Harpel, M.R.; Holt, D.A.; Israel, D.I.; Jolivette, L.J.; Krosky, D.; Li, H.; Lu, Q.; Mandichak, T.; Roethke, T.; Schnackenberg, C.G.; Schwartz, B.; Shewchuk, L.M. Discovery of 1-(1,3,5-triazin-2-yl)piperidine-4-carboxamides as inhibitors of soluble epoxide hydrolase (2013), Bioorg. Med. Chem. Lett., 23, 3584-3588.
[Pecic 2013] Pecic, S.; Pakhomova, S.; Newcomer, M.E.; Morisseau, C.; Hammock, B.D.; Zhu, Z.; Rinderspacher, A.; Deng, S.X. Synthesis and structure-activity relationship of piperidine-derived non-urea soluble epoxide hydrolase inhibitors (2013), Bioorg. Med. Chem. Lett., 23, 417-421.
[Burmistrov 2014] Burmistrov, V.; Morisseau, C.; Lee, K.S.; Shihadih, D.S.; Harris, T.R.; Butov, G.M.; Hammock, B.D. Symmetric adamantyl-diureas as soluble epoxide hydrolase inhibitors (2014), Bioorg. Med. Chem. Lett., 24, 2193-2197.
[Shihadih 2015] Shihadih, D.S.; Harris, T.R.; Yang, J.; Merzlikin, O.; Lee, K.S.; Hammock, B.D.; Morisseau, C. Identification of potent inhibitors of the chicken soluble epoxide hydrolase (2015), Bioorg. Med. Chem. Lett., 25, 276-279.
[Kim 2014] Kim, I.H.; Lee, I.H.; Nishiwaki, H.; Hammock, B.D.; Nishi, K. Structure-activity relationships of substituted oxyoxalamides as inhibitors of the human soluble epoxide hydrolase (2014), Bioorg. Med. Chem., 22, 1163-1175.
[Amano 2014] Amano, Y.; Yamaguchi, T.; Tanabe, E. Structural insights into binding of inhibitors to soluble epoxide hydrolase gained by fragment screening and X-ray crystallography (2014), Bioorg. Med. Chem., 22, 2427-2434.
[Hung 2015] Hung, Y.W.; Hung, S.W.; Wu, Y.C.; Wong, L.K.; Lai, M.T.; Shih, Y.H.; Lee, T.S.; Lin, Y.Y. Soluble epoxide hydrolase activity regulates inflammatory responses and seizure generation in two mouse models of temporal lobe epilepsy (2015), Brain Behav. Immun., 43, 118-129.
[Harris 2013] Harris, T.R.; Hammock, B.D. Soluble epoxide hydrolase: gene structure, expression and deletion (2013), Gene, 526, 61-74.
[Nelson 2013] Nelson, J.W.; Subrahmanyan, R.M.; Summers, S.A.; Xiao, X.; Alkayed, N.J. Soluble epoxide hydrolase dimerization is required for hydrolase activity (2013), J. Biol. Chem., 288, 7697-7703.
[Chen 2014] Chen, H.; Zhang, Y.; Ye, C.; Feng, T.T.; Han, J.G. Insight into the binding modes and inhibition mechanisms of adamantyl-based 1,3-disubstituted urea inhibitors in the active site of the human soluble epoxide hydrolase (2014), J. Biomol. Struct. Dyn., 32, 1231-1247.
[Woo 2012a] Woo, M.; Kim, H.; Lee, E. Development and characterization of recombinant whole cells expressing the soluble epoxide hydrolase of Danio rerio and its variant for enantioselective resolution of racemic styrene oxides (2012), J. Indust. Eng. Chem., 18, 384-391.
[Morisseau 2014] Morisseau, C.; Wecksler, A.T.; Deng, C.; Dong, H.; Yang, J.; Lee, K.S.; Kodani, S.D.; Hammock, B.D. Effect of soluble epoxide hydrolase polymorphism on substrate and inhibitor selectivity and dimer formation (2014), J. Lipid Res., 55, 1131-1138.
[la Buscato 2012] la Buscato, E.; Bloecher, R.; Lamers, C.; Klingler, F.M.; Hahn, S.; Steinhilber, D.; Schubert-Zsilavecz, M.; Proschak, E. Design and synthesis of dual modulators of soluble epoxide hydrolase and peroxisome proliferator-activated receptors (2012), J. Med. Chem., 55, 10771-10775.
[Lee 2014] Lee, K.S.; Liu, J.Y.; Wagner, K.M.; Pakhomova, S.; Dong, H.; Morisseau, C.; Fu, S.H.; Yang, J.; Wang, P.; Ulu, A.; Mate, C.A.; Nguyen, L.V.; Hwang, S.H.; Edin, M.L.; Mara, A.A.; Wulff, H.; Newcomer, M.E.; Zeldin, D.C.; Hammock, B.D. Optimized inhibitors of soluble epoxide hydrolase improve in vitro target residence time and in vivo efficacy (2014), J. Med. Chem., 57, 7016-7030.
[Lee 2012] Lee, J.P.; Yang, S.H.; Lee, H.Y.; Kim, B.; Cho, J.Y.; Paik, J.H.; Oh, Y.J.; Kim, D.K.; Lim, C.S.; Kim, Y.S. Soluble epoxide hydrolase activity determines the severity of ischemia-reperfusion injury in kidney (2012), PLoS ONE, 7, e37075.
[Zhang 2013] Zhang, W.; Davis, C.M.; Edin, M.L.; Lee, C.R.; Zeldin, D.C.; Alkayed, N.J. Role of endothelial soluble epoxide hydrolase in cerebrovascular function and ischemic injury (2013), PLoS ONE, 8, e61244.
[Froemel 2012] Froemel, T.; Jungblut, B.; Hu, J.; Trouvain, C.; Barbosa-Sicard, E.; Popp, R.; Liebner, S.; Dimmeler, S.; Hammock, B.D.; Fleming, I. Soluble epoxide hydrolase regulates hematopoietic progenitor cell function via generation of fatty acid diols (2012), Proc. Natl. Acad. Sci. USA, 109, 9995-10000.
[Lee 2017] Lee, K.S.; Henriksen, N.M.; Ng, C.J.; Yang, J.; Jia, W.; Morisseau, C.; Andaya, A.; Gilson, M.K.; Hammock, B.D. Probing the orientation of inhibitor and epoxy-eicosatrienoic acid binding in the active site of soluble epoxide hydrolase (2017), Arch. Biochem. Biophys., 613, 1-11 .
[Liu 2015] Liu, J.Y.; Tsai, H.J.; Morisseau, C.; Lango, J.; Hwang, S.H.; Watanabe, T.; Kim, I.H.; Hammock, B.D. In vitro and in vivo metabolism of N-adamantyl substituted urea-based soluble epoxide hydrolase inhibitors (2015), Biochem. Pharmacol., 98, 718-731 .
[Burmistrov 2018] Burmistrov, V.; Morisseau, C.; Harris, T.R.; Butov, G.; Hammock, B.D. Effects of adamantane alterations on soluble epoxide hydrolase inhibition potency, physical properties and metabolic stability (2018), Bioorg. Chem., 76, 510-527 .
[Amano 2015] Amano, Y.; Tanabe, E.; Yamaguchi, T. Identification of N-ethylmethylamine as a novel scaffold for inhibitors of soluble epoxide hydrolase by crystallographic fragment screening (2015), Bioorg. Med. Chem., 23, 2310-2317 .
[Takai 2015] Takai, K.; Chiyo, N.; Nakajima, T.; Nariai, T.; Ishikawa, C.; Nakatani, S.; Ikeno, A.; Yamamoto, S.; Sone, T. Three-dimensional rational approach to the discovery of potent substituted cyclopropyl urea soluble epoxide hydrolase inhibitors (2015), Bioorg. Med. Chem. Lett., 25, 1705-1708 .
[Gurung 2018] Gurung, A.B.; Mayengbam, B.; Bhattacharjee, A. Discovery of novel drug candidates for inhibition of soluble epoxide hydrolase of arachidonic acid cascade pathway implicated in atherosclerosis (2018), Comput. Biol. Chem., 74, 1-11 .
[Kim 2018] Kim, J.H.; Cho, I.S.; Ryu, J.; Lee, J.S.; Kang, J.S.; Kang, S.Y.; Kim, Y.H. In vitro and in silico investigation of anthocyanin derivatives as soluble epoxide hydrolase inhibitors (2018), Int. J. Biol. Macromol., 112, 961-967 .
[Liu 2019] Liu, Z.B.; Sun, C.P.; Xu, J.X.; Morisseau, C.; Hammock, B.D.; Qiu, F. Phytochemical constituents from Scutellaria baicalensis in soluble epoxide hydrolase inhibition kinetics and interaction mechanism merged with simulations (2019), Int. J. Biol. Macromol., 133, 1187-1193 .
[Woo 2012b] Woo, M.H.;Kim, H.S.; Lee, E.Y. Development and characterization of recombinant whole cells expressing the soluble epoxide hydrolase of Danio rerio and its variant for enantioselective resolution of racemic styrene oxides (2012), J. Ind. Eng. Chem., 18, 384-391 .
[Yamanashi 2018] Yamanashi, H.; Boeglin, W.E.; Morisseau, C.; Davis, R.W.; Sulikowski, G.A.; Hammock, B.D.; Brash, A.R. Catalytic activities of mammalian epoxide hydrolases with cis and trans fatty acid epoxides relevant to skin barrier function (2018), J. Lipid Res., 59, 684-695 .
[Bloecher 2016] Bloecher, R.; Lamers, C.; Wittmann, S.K.; Merk, D.; Hartmann, M.; Weizel, L.; Diehl, O.; Brueggerhoff, A.; Boss, M.; Kaiser, A.; Schader, T.; Goebel, T.; Grundmann, M.; Angioni, C.; Heering, J.; Geisslinger, G.; Wurglics, M.; Kostenis, E.; Bruene, B.; Steinhilber, D.; Schubert-Zsilavecz, M.; Kahn, K.a.h.n.t. N-Benzylbenzamides a novel merged scaffold for orally available dual soluble epoxide hydrolase/peroxisome proliferator-activated receptor gamma modulators (2016), J. Med. Chem., 59, 61-81 .
[Meirer 2016] Meirer, K.; Glatzel, D.; Kretschmer, S.; Wittmann, S.K.; Hartmann, M.; Bloecher, R.; Angioni, C.; Geisslinger, G.; Steinhilber, D.; Hofmann, B.; Fuerst, R.; Proschak, E. Design, synthesis and cellular characterization of a dual inhibitor of 5-lipoxygenase and soluble epoxide hydrolase (2016), Molecules, 22, 45-54 .
[Mangels 2016] Mangels, N.; Awwad, K.; Wettenmann, A.; Dos Santos, L.R.; Froemel, T.; Fleming, I. The soluble epoxide hydrolase determines cholesterol homeostasis by regulating AMPK and SREBP activity (2016), Prostaglandins Other Lipid Mediat., 125, 30-39 .
[Butov 2017a] Butov, G.; Burmistrov, V.; Danilov, D. Synthesis and properties of 1-(R-adamant-1-yl)-3-(1-propionylpiperidin-4-yl)ureas and 4-({4-[3-(R-adamant-1-yl)ureido]cyclohexyl}oxy)benzoic acids, efficient target-oriented human soluble epoxide hydrolase inhibitors (2017), Russ. Chem. Bull., 66, 1876-1880 .
[Butov 2017b] Butov, G.; Burmistrov, V.; D'yachenko, V. Synthesis and properties of symmetrical N,N-bis(R-adamantan-1-yl)ureas as target-oriented soluble epoxide hydrolase (sEH) inhibitors (2017), Russ. J. Org. Chem., 53, 977-980 .